Organism: Homo sapiens
Category: Metabolite Pathway / Drug Action

Summary:
Tripelennamine is a first-generation ethanolamine H1-antihistamine. H1-antihistamines interfere with the agonist action of histamine at the H1 receptor and are administered to attenuate inflammatory process in order to treat conditions such as allergic rhinitis, allergic conjunctivitis, and urticaria. H1-antihistamines act on H1 receptors in T-cells to inhibit the immune response, in blood vessels to constrict dilated blood vessels, and in smooth muscles of lungs and intestines to relax those muscles. Allergies causes blood vessel dilation which causes swelling (edema) and fluid leakage. Tripelennamine inhibits the H1 histamine receptor on blood vessel endothelial cells. This normally activates the Gq signalling cascade which activates phospholipase C which catalyzes the production of Inositol 1,4,5-trisphosphate (IP3) and Diacylglycerol (DAG). Because of the inhibition, IP3 doesn't activate the release of calcium from the sarcoplasmic reticulum, and DAG doesn't activate the release of calcium into the cytosol of the endothelial cell. This causes a low concentration of calcium in the cytosol, and it, therefore, cannot bind to calmodulin. Calcium bound calmodulin is required for the activation of the calmodulin-binding domain of nitric oxide synthase. The inhibition of nitric oxide synthesis prevents the activation of myosin light chain phosphatase. This causes an accumulation of myosin light chain-phosphate which causes the muscle to contract and the blood vessel to constrict, decreasing the swelling and fluid leakage from the blood vessels caused by allergens.

Proteins:
Protein kinase C alpha type (PRKCA, P17252); Histamine H1 receptor (HRH1, P35367); Nitric oxide synthase, endothelial (NOS3, P29474); Voltage-dependent P/Q-type calcium channel subunit alpha-1A (CACNA1A, O00555); Voltage-dependent L-type calcium channel subunit beta-1 (CACNB1, Q02641); Voltage-dependent calcium channel subunit alpha-2/delta-2 (CACNA2D2, Q9NY47); Inositol 1,4,5-trisphosphate receptor type 1 (ITPR1, Q14643); Myosin light chain 3 (MYL3, P08590); Calmodulin-1 (CALM1, P0DP23); Myosin light chain kinase, smooth muscle (MYLK, Q15746); Phospholipase; Calmodulin

Genes in the diagram:
GNAQ, PLCB1, PPP1CB

Compounds and other labels in the diagram:
Activation; Calcium; Citrulline; Clemastine; diacylglycerol; FAD; Flavin Mononucleotide; Histamine; Hydrogen Ion; Inhibition; Inositol 1,4,5-trisphosphate; L-Arginine; Magnesium; Manganese; NADP; NADPH; Nitric oxide; Oxygen; Phosphatidylinositol 4,5-bisphosphate; Protein; Tetrahydrobiopterin; Tripelennamine; Water

References:
PMID 22035879, PMID 7913608, PMID 2174351, PMID 26499181, PMID 11752352, PMID 2890562, PMID 6387510, PMID 1678430, PMID 4074605, PMID 6449094, PMID 6385987, PMID 7925473, PMID 12508121, PMID 3417683, PMID 3357795, PMID 2789520, PMID 11118617

Pathway: Tripelennamine H1-Antihistamine Blood Vessel Constriction Action Pathway (SMP0174989, PW176676)